PCNP (Homo sapiens): relations recorded in Comparative Toxicogenomics Database
This database curates links between chemicals and genes. Its gene-to-gene pairs are inferred by rule, often only because both genes are linked to the same chemical, so the cited papers may not show a direct effect.

PCNP has its state changed by AQP7 [PMID 11972053, 32406909]; AQP9 [PMID 11972053, 19341753, 32406909]; AS3MT [PMID 28537708, 32406909]; CTSL [PMID 23968587, 32406909]; GSTO1 [PMID 16930657, 32406909]; PNP [PMID 12928150, 19248796, 32406909]; SLCO1B1 [PMID 16479312, 32406909].
PCNP is affected by 2,2',4,4'-Tetrabromodiphenyl ether [PMID 32653021]; Bisphenol B [PMID 34186270]; FR900359 [PMID 37730182]; acetylsalicylic acid [PMID 15928584]; aflatoxin B1 [PMID 27153756]; aristolochic acid A [PMID 33212167]; arsenite(3-) [PMID 32406909]; benzatropine [PMID 34122009]; bisphenol A [PMID 25181051, 26364221, 33670352]; cadmium atom [PMID 24376830]; caffeine [PMID 35688186]; chloropicrin [PMID 26352163]; clozapine [PMID 34122009]; copper(II) sulfate [PMID 19549813]; cyclosporin A [PMID 25562108]; diuron [PMID 35967413]; ethyl methanesulfonate [PMID 23649840]; formaldehyde [PMID 23649840]; hexadecanoic acid [PMID 28073184]; ivermectin [PMID 32959892]; ketoconazole [PMID 36621641]; mercury dichloride [PMID 27188386]; methyl methanesulfonate [PMID 23649840, 26011545]; ozone [PMID 35430440]; paracetamol [PMID 22230336].
PCNP is affected by sunitinib [PMID 31533062]; thimerosal [PMID 27188386]; valproic acid [PMID 23179753, 25979313, 27188386]; vorinostat [PMID 27188386].
PCNP is in a complex with G3BP1.